Curated chemical-gene interactions, Comparative Toxicogenomics Database
Organism: Mus musculus

The compound results in decreased expression of mRNA:
- Cyp11a1, Cyp17a1, Scarb1 (PMID 24632104)

The compound results in decreased activity of protein:
- Cat (PMID 24632104)

The compound results in increased expression of mRNA:
- Hsd3b1 (PMID 24632104)

Effects on cell and tissue processes:
- the compound results in decreased glutathione biosynthetic process, in Serum (PMID 24632104)
- the compound results in decreased glutathione peroxidase activity, in Serum (PMID 24632104)
- the compound results in decreased glutathione transferase activity, in Serum (PMID 24632104)
- the compound results in increased glutathione transferase activity, in Liver (PMID 24632104)
- the compound results in increased superoxide dismutase activity, in Liver (PMID 24632104)

Compound: diaminochlorotriazine (MeSH C526766)
